RHEA:73343: beta-alanyl-5'-AMP + holo-[peptidyl-carrier protein] = beta-alanyl-[peptidyl-carrier protein] + AMP + H(+)

Participants:
- beta-alanyl-5'-AMP [β-alanyl-5'-AMP zwitterion]: CHEBI:192795; formula C13H19N6O8P, charge 0; SMILES Nc1ncnc2c1ncn2[C@@H]1O[C@H](COP(=O)([O-])OC(=O)CC[NH3+])[C@@H](O)[C@H]1O
- holo-[peptidyl-carrier protein]: GENERIC:11480; reactive part O-(pantetheine-4'-phosphoryl)-L-serine residue (CHEBI:64479)
- beta-alanyl-[peptidyl-carrier protein]: GENERIC:18218; reactive part O-[S-(beta-alanyl)pantetheine-4'-phosphoryl]-L-serine residue (CHEBI:192796)
- AMP [adenosine 5'-monophosphate(2−)]: CHEBI:456215; formula C10H12N5O7P, charge -2; SMILES Nc1ncnc2c1ncn2[C@@H]1O[C@H](COP(=O)([O-])[O-])[C@@H](O)[C@H]1O
- H(+) [hydron]: CHEBI:15378; formula H, charge 1; SMILES [H+]
Reaction SMILES (left to right): NC1=NC=NC2=C1N=CN2[C@@H]1O[C@H](COP(=O)([O-])OC(=O)CC[NH3+])[C@@H](O)[C@H]1O.*N[C@@H](COP(=O)([O-])OCC(C)(C)[C@@H](O)C(=O)NCCC(=O)NCCS)C(*)=O>>*N[C@@H](COP(=O)([O-])OCC(C)(C)[C@@H](O)C(=O)NCCC(=O)NCCSC(=O)CC[NH3+])C(*)=O.NC1=NC=NC2=C1N=CN2[C@@H]1O[C@H](COP(=O)([O-])[O-])[C@@H](O)[C@H]1O.[H+]
Status: approved, chemically balanced.
Comment: RHEA:73343 part of RHEA:73335 RHEA:73343 part of RHEA:73351 RHEA:73343 part of RHEA:73359

Enzymes curated in Swiss-Prot (2 proteins, 2 organisms):
- Drosophila melanogaster (Fruit fly): e, Beta-alanyl-bioamine nonribosomal peptide synthetase ebony (Q9VDC6; experimental; PMID:12900414, PMID:25229196)
- Schistosoma mansoni (Blood fluke): NRPS, Beta-alanyl-bioamine nonribosomal peptide synthetase (A0A3Q0KR05; physiological direction left-to-right; experimental; PMID:35385687)

Literature: PMID:25229196, PMID:35385687
